Regulon: Cbei_4343 regulon
Organism: Clostridium perfringens ATCC 13124
Source: RegPrecise 3
Regulator type: Transcription factor
Size: 4 genes in 1 operons
Method: comparative genomics reconstruction; positions are relative to the first gene's start codon
Biological process: Multidrug resistance; Multidrug efflux
Regulator family: GntR/Others
Regulator locus tag: CPF_0445
Regulog: Cbei_4343 - Clostridia-1

Regulated operons:
Operon Cbei_4343-BH0652-BH0653-BH0653
  Site: TGTATATACTGTATATATAGAATATATACAGTATATACA at -56 (score 9.3)
  Cbei_4343 (CPF_0445): Transcriptional regulator, GntR family
  BH0652 (CPF_0446): ABC-type multidrug transport system, ATPase component
  BH0653 (CPF_0447): ABC-type multidrug transport system, permease component
  BH0653 (CPF_0448): ABC-type multidrug transport system, permease component
